MNXR164377: L-threonyl-[L-threonyl-carrier protein] 4-chlorinase

Reaction: 2-oxoglutarate (MNXM1368744) + H(+) (MNXM1) + O2 (MNXM735438) + chloride (MNXM735978) + O-[S-(L-threonyl)pantetheine-4'-phosphoryl]-L-serine residue (MNXM743452) = CO2 (MNXM13) + succinate (MNXM25) + O-[S-(4-chloro-L-threonyl)pantetheine-4'-phosphoryl]-L-serine residue (MNXM743481) + H2O (WATER)
Mass and charge balanced.
EC numbers: 1.14.20.15 (L-threonyl-[L-threonyl-carrier protein] 4-chlorinase)

The same reaction in each source database:
- MetaCyc RXN-19538: an L-threonyl-[L-threonyl-carrier protein] + 2-oxoglutarate + dioxygen + chloride + H+ => a 4-chloro-L-threonyl-[L-threonyl-carrier protein] + succinate + CO2 + H2O
